microRNA: hsa-miR-3934-5p
Species: Homo sapiens
Database: miRTarBase
Content: experimentally tested microRNA to target interactions; genes are those of the organism named

Repressed targets with strong evidence (1):
- EGFR (epidermal growth factor receptor): FACS, Microarray, Western blotting (site AGGGGCAAAUACCCCCACCUGAG); PMID 33605506

Weak evidence from CLASH, PMID 23622248 (3):
CAPZB, MT-CO2, TUBA1B

Weak evidence from HITS-CLIP, PMID 19536157 (7):
POLL, PHF12, ZNF333, KIF1C, PCLAF, STK4, PDE4C

Weak evidence from HITS-CLIP, PMID 22927820 (3):
- NT5C2 (5'-nucleotidase, cytosolic II)
- CXorf38 (chromosome X open reading frame 38)
- STAC2 (SH3 and cysteine rich domain 2)

Weak evidence from HITS-CLIP, PMID 23313552 (20):
- MRI1 (methylthioribose-1-phosphate isomerase 1)
- LINC00598 (long independently transcribed non-coding RNA 598)
- DCTN3 (dynactin subunit 3)
- NUP98 (nucleoporin 98 and 96 precursor)
- ENAH (ENAH actin regulator)
- GPRIN3 (GPRIN family member 3)
- FOXRED2 (FAD dependent oxidoreductase domain containing 2)
- SLC6A4 (solute carrier family 6 member 4)
- ACOT9 (acyl-CoA thioesterase 9)
- CD300LG (CD300 molecule like family member g)
- GDF5-AS1 (GDF5 antisense RNA 1)
- ASH1L (ASH1 like histone lysine methyltransferase)
- BHMT2 (betaine--homocysteine S-methyltransferase 2)
- ZNF737 (zinc finger protein 737)
- CCDC198 (coiled-coil domain containing 198)
- WAC (WW domain containing adaptor with coiled-coil)
- NUP155 (nucleoporin 155)
- MYO1F (myosin IF)
- ASB16 (ankyrin repeat and SOCS box containing 16)
- MSRB2 (methionine sulfoxide reductase B2)

Weak evidence from HITS-CLIP, PMID 23706177 (2):
N4BP2L2 ZNF785

Weak evidence from HITS-CLIP, PMID 23824327 (152):
RTL10, WSB1, MMAB, FAXC, NPHS1, TRIM72, KLHDC8A, DDX19B, TMOD2, TMEM132B, ZNF430, SMURF2, HES2, PIGG, CENPBD1P, MRPS10, ZNF37A, GPHA2, ZNF519, TRIP11, VMAC, ITGAL, NPBWR1, ALDOA, MELK,
TIMM8A, ARHGEF39, MFSD11, OPA3, PDE6A, TIRAP, ATCAY, FLVCR1, TSPYL1, ADAT1, ZNF321P, CHCHD5, HIF1AN, SGTB, PDE7A, CWF19L1, RBM3, HSPE1-MOB4, POLR3A, WFDC6, FPR2, RPL37, IFNE, ZCCHC8, WDR31,
S1PR3, LACTB, VPS8, GLTP, C2orf72, CYB5D1, NOA1, NLRP12, FFAR4, ZNF517, FBLIM1, KCNN3, RPS6, DEGS1, ZNF699, ZNF724, PIGO, ZNF439, CACNB2, WDR5B, WDR12, TAOK1, CMBL, MAP3K9, ADO,
CYTIP, DLEU1, TERF2, POLM, IVD, IRF1, IFT38, ZBTB43, ITPRIPL2, TRPV2, RTN2, WNT7B, MFSD2A, DCUN1D2, SLC15A2, ARPC2, FXN, ZKSCAN1, ZNF708, MANEAL, EIF2A, TTC4, HUNK, GNE, LIPG,
C15orf40, HCAR1, ZNF576, CDK4, SMIM14, ZNF48, PHLDA3, BORCS5, SPIRE2, MOB4, LMBR1L, NWD1, PLSCR1, KCNN1, LIAS, CCR4, EMC7, P2RX7, ANKRD62, AGO3, ZFP69B, SLC1A5, TIMM50, TTC31, MYOZ3,
OCIAD2, SCIMP, KLB, FBXL2, RUNDC1, RAD51, EMP2, BRMS1L, RNF19B, SNX2, PIK3C2A, OSTF1, AFG2A, OSBPL10, NPHP1, TMEM154, IL23R, SWSAP1, APOH, IGFBP5, STOML1, YPEL1, ZNF43, ZBTB8B, PBOV1,
SS18L1, HILPDA

Weak evidence from HITS-CLIP, PMID 24906430 (1):
- TMOD3 (tropomodulin 3)

Weak evidence from HITS-CLIP, PMID 27418678 (1):
MPPE1

Weak evidence from PAR-CLIP, PMID 20371350 (2):
- PAGR1 (PAXIP1 associated glutamate rich protein 1)
- COX6B1 (cytochrome c oxidase subunit 6B1)

Weak evidence from PAR-CLIP, PMID 21572407 (1):
PAG1

Weak evidence from PAR-CLIP, PMID 22012620 (6):
CYP20A1, DSN1, PRIM1, SUMO1, WDR97, ZNF665

Weak evidence from PAR-CLIP, PMID 23446348 (18):
ABHD18, ABRAXAS1, DIP2A, DNAJC10, GPR157, HSPA4L, LTAP1, MRNIP, NAA50, NIPAL1, RPL23, SFTPB, SLC38A9, SOCS5, TRIM24, TTF2, ZNF354B, ZNF44

Weak evidence from PAR-CLIP, PMID 23592263 (32):
- ELOVL1 (ELOVL fatty acid elongase 1)
- SETX (senataxin)
- IFITM1 (interferon induced transmembrane protein 1)
- FAM131B (family with sequence similarity 131 member B)
- PAX5 (paired box 5)
- LCLAT1 (lysocardiolipin acyltransferase 1)
- TRIB1 (tribbles pseudokinase 1)
- UNK (unk zinc finger)
- ADORA2B (adenosine A2b receptor)
- NECAB3 (N-terminal EF-hand calcium binding protein 3)
- RAC1 (Rac family small GTPase 1)
- RHOA (ras homolog family member A)
- AGO2 (argonaute RISC catalytic component 2)
- NARS1 (asparaginyl-tRNA synthetase 1)
- CDH6 (cadherin 6)
- YWHAG (tyrosine 3-monooxygenase/tryptophan 5-monooxygenase activation protein gamma)
- KCTD5 (potassium channel tetramerization domain containing 5)
- COLGALT1 (collagen beta(1-O)galactosyltransferase 1)
- MTHFR (methylenetetrahydrofolate reductase)
- PALM2AKAP2 (PALM2 and AKAP2 fusion)
- RANGAP1 (Ran GTPase activating protein 1)
- BSCL2 (BSCL2 lipid droplet biogenesis associated, seipin)
- CRTAP (cartilage associated protein)
- DDIT4 (DNA damage inducible transcript 4)
- CTDNEP1 (CTD nuclear envelope phosphatase 1)
- FXR1 (FMR1 autosomal homolog 1)
- SDK1 (sidekick cell adhesion molecule 1)
- COL5A1 (collagen type V alpha 1 chain)
- PISD (phosphatidylserine decarboxylase)
- ZIC5 (Zic family zinc finger 5)
- ARRB1 (arrestin beta 1)
- RRAD (RRAD, Ras related glycolysis inhibitor and calcium channel regulator)

Weak evidence from PAR-CLIP, PMID 24398324 (1):
GRB2

Weak evidence from PAR-CLIP, PMID 26701625 (18):
CRKL, DHTKD1, DNAJB14, DPM2, FOXK1, HGS, HMGA1, HPCAL1, KHNYN, NACC1, NCEH1, NRGN, SMYD5, SOCS7, TOB2, VKORC1L1, VPS37B, ZC3H7B

Weak evidence from PAR-CLIP, PMID 27292025 (10):
LGALS3BP, TOR1B, PRR5-ARHGAP8, PRRT2, KIF3A, KDM6B, PGAP1, STRIP2, ZNF614, GATAD1
